Candidate Homo sapiens genes, from OCR of the figure and alias matching: STAT3, IGF1, IGF1R, MTOR

Caption: Summary of pathophysiological mechanisms of skeletal muscle wasting in PICS and related therapies. Many pathophysiological changes in PICS affect the function of skeletal muscle cells and contribute to skeletal muscle wasting in patients with PICS. Inflammatory cytokines, such as IL-6 and TNF-α, induce protein degradation by activating the gp130/JAK/STAT3 and IKK/IKB/NF-κB signaling pathways, contributing to the production of ROS in muscle cells. Elevated inflammatory cytokines also inhibit the mTOR-mediated signaling pathway to decrease protein synthesis. Some hormones such as growth hormones are inhibited during PICS, which will cause decreased IGF-1 levels and suppress the IGF-1/PI3K/Akt/mTOR signaling pathway. Alterations in Escherichia coli, as a part of gut dysfunction, also lead to the suppression of the IGF-1/PI3K/Akt/mTOR signaling pathway by inhibiting IGF-1 production. Hence, exercise and IGF-1 supplementation are encouraged for patients with PICS to activate the mTOR signaling pathway and promote protein synthesis. In addition, the expression of FOXO is upregulated in skeletal muscle cells, which can increase the activity of MAFbx and MuRF1, activating the ubiquitin-proteasome system as a result. The autophagy-lysosome system is also activated and the levels of autophagy-related genes are upregulated. Mitochondrial dysfunction contributes to the increase in ROS, which induces skeletal muscle wasting and hypercatabolism in PICS. Therefore, anti-inflammatory agents, anabolic and anti-catabolic agents, microbiota modulators, and antioxidants are recommended for patients with PICS. IL-6, interleukin 6; IL-6R, interleukin 6 receptor; JAK, Janus kinase; STAT3, signal transducer and activator of transcription 3; ROS, reactive oxygen species; TNF-α, tumor necrosis factor α; TNFR, tumor necrosis factor receptor; IKK, IκB kinase complex; NF-κB, nuclear factor-kappa B; FOXO, forkhead box protein O; MuRF1, muscle ring finger 1; MAFbx, muscle atrophy F-box; ATGs, autophagy-related genes; IGF-1, insulin-like growth factor-1; IGF1R, insulin-like growth factor-1 receptor; PI3K, phosphoinositide 3-kinase; mTOR, mammalian target of rapamycin; gp130, glycoprotein 130; PICS, persistent inflammation, immunosuppression, and catabolism syndrome.
Paper: Hypercatabolism and Anti-catabolic Therapies in the Persistent Inflammation, Immunosuppression, and Catabolism Syndrome. Jinlin Zhang, et al. Front Nutr. 2022;9:941097. PMC9326442, F4
Pathway figure: Hypercatabolism and Anti-catabolic Therapies in the Persistent Inflammation, Immunosuppression, and Catabolism Syndrome
